Organism: Homo sapiens

Complexes listed under this subunit:
1. [this subunit] x2 [PDB; PDB:6k67]
2. [this subunit], PHKA1, PHKG1 [PDB; PDB:8z5m, PDB:8z5r]
3. CALM1, CALM2, [this subunit] [Guide2Pharma; PMID 156362]
4. [this subunit] x4, KCNQ5 x4 [PDB; PDB:9lj1, PDB:9liz, PDB:9lj5]
5. KCNQ2 x4, [this subunit] x4 [PDB; PDB:9ixy, PDB:7cr4, PDB:7cr7, PDB:7cr3]
6. [this subunit] x4, KCNQ1 x4 [PDB; PDB:7xnl, PDB:7xnn, PDB:7xni, PDB:7xnk]
7. TGM2-HD-CALM1 complex: [this subunit], TGM2, HTT [Compleat; PMID 14985437]
8. CALM1-FKBP38-BCL2 complex: [this subunit], BCL2, FKBP8 [Compleat; PMID 15990872]
9. [this subunit] x2, PHKA1 x2, PHKG1 x2, PHKB x2 [PDB; PDB:8z5q, PDB:8z5t, PDB:8z5p]
10. YWHAQ-CALM1-CABIN1 complex: [this subunit], YWHAQ, CABIN1 [Compleat; PMID 15902271]
11. HT_DM_Cluster176: [this subunit] x3, CALML3, ABRA, STPG4, MALSU1 [Compleat; PMID 22036573]
12. [this subunit] x4, KCNQ4 x4 [PDB; PDB:7vnq, PDB:7vnr, PDB:7byn, PDB:7byl, PDB:7bym, PDB:7vnp]
13. HT_SC_Cluster235: [this subunit] x3, PPP3CB, CALML3, PPP3CC, PPP3R1, PPP3CA, STPG4, TESC, CALML4, PPP3R2, DNAAF10 [Compleat]
14. SPB components: CIT, ERC2, PPFIA3, SLIT2, [this subunit] x3, CALML3, SHROOM2, CNTRL, STPG4, CALML4, MFHAS1 [Compleat; PMID 15872084]
15. HT_SC_Cluster53: MYO1C, MYO1F, MYO1D, [this subunit] x3, PSKH1, PPP3CB, CALML3, PPP3CC, PPP3CA, MYO1E, CAMK1, ANKRD1, CAMK4, VPS13D, PNCK, VPS13C, NRARP, PPP1R27, CAMK1D, STPG4, CAMKV, ASB9, CALML4, CAMK1G, PSKH2, VPS13A [Compleat]

Subunit: CALM3